Curated chemical-gene interactions, Comparative Toxicogenomics Database
Organism: Mus musculus

The compound results in decreased expression of mRNA:
- Mbp, Nrgn (PMID 28431184)

The compound results in increased expression of mRNA:
- Cyp2b10 (PMID 28431184)

The compound results in increased expression of protein:
- Cyp2b10 (PMID 28431184)

The compound results in decreased expression of protein:
- Cyp3a11 (PMID 28431184)

Effects on cell and tissue processes:
- the compound affects dendrite arborization, in Hippocampus, Neurons, Neuroglia, Cells, Cultured (PMID 30395321)

Compound: 2,2',3,5',6-pentachlorobiphenyl (MeSH C032904)
